Reaction: 3 Malonyl-CoA + Cinnamoyl diketide-NAC <-> 3 Coenzyme A + 3 CO2 + (2RS)-4-Arsono-2-hydroxybutanoyl phosphate + Gossylic nitrile 1,1'-diacetate (SABIO-RK)